Response to phosphate deficiency

Organism: Oryza sativa
Source: Plant Reactome R-OSA-9031225; GO: phosphate ion homeostasis (GO:0055062)

Phosphorus, an essential macronutrient, is taken up by plant roots in the form of inorganic phosphate (Pi) from soil. To deal with phosphate deficiency, plants have highly controlled mechanisms to maintain phosphate homeostasis, which include acquisition of Pi from soil, its storage, remobilization and translocation from roots to shoots, as well as optimization of metabolic processes that use Pi. In rice, root architecture alteration is one of the most important adaptations, which includes elongation of primary and adventitious roots in respose to Pi starvation. Other major players are phosphate transporters, transcription factors and PSI (Phosphate Starvation Induced) genes. The Pi signalling network includes miR399 and PHO2, PHR1 and IPS genes. MiR399 and PHO2 operates downstream of PHR1. IPS transcripts do not have an open reading frame; instead, they contain 23 bp region complementary to miR399 and operate via target mimicry mechanism to regulate PHO2. miR399 moves from shoot to root via phloem and represses PHO2 (Lin et al., 2008; Pant et al., 2008). Repression of PHO2 causes increases in expression of root Pi transporters which facilitate the acquisition of Pi by roots and its translocation from root to shoot (Rouached et al., 2014).
References, PMID: 22301384, 18557835, 18260611, 24111723, 20081045, 24268791, 23566853, 26082401, 19000161, 21317339, 28549191, 17988220, 25852730, 28648582, 22395576, 21753117, 18263782, 16006597, 29036625, 20149131, 16679424, 19566645, 20142416, 18390805, 25271318, 17643101, 24368504, 21502185, 18980647, 16679417

Parent pathway: Responses to stimuli: abiotic stimuli and stresses
Child pathways:
- Pi translocation
- Pi uptake

Steps (the source gives no order; links and order are inferred where one step's product is used by another):

Step 1. Transcription of IPS1
Reaction: IPS1 (DNA) [nucleoplasm] => IPS1 (RNA) [cytosol]
Activated by: PHR2 [nucleoplasm] | OSMYB2 [nucleoplasm]
IPS1, a non–protein coding gene, contains a motif with sequence complementarity to the phosphate (Pi) starvation–induced miRNA miR-399. Pairing of IPS1 and miR-399 is interrupted by a mismatched loop at the expected miRNA cleavage site. IPS1 RNA is not cleaved by miR-399 but instead sequesters miR-399. Overexpression of IPS1 results in increased accumulation of the PHO2 mRNA which is a target of miR-399 (Franco-Zorrilla et al., 2007). In rice two IPS genes, IPS1 and IPS2 has been identified (Huo et al., 2004). IPS1 showed much higher accumulation in rice roots than IPS2. Both the gens are independently responsive to Pi signaling and mainly express in lateral roots and vascular bundle in primary roots (Huo et al., 2004).
Next: step 2

Step 2. Sequestration of miR-399 by IPS1
Reaction: IPS1 (RNA) + miR-399 => IPS1 mRNA:miR-399
Compartment: cytosol
Activated by: PHR2 [nucleoplasm]
Where:
  miR-399 = any of miR399a, miR399b, miR399c, miR399d, miR399e, miR399f, miR399g, miR399h, miR399i, miR399j, miR399k
  IPS1 mRNA:miR-399 = complex of IPS1 (RNA), miR-399
Next: step 3

Step 3. Translation of PHO2
Reaction: PHO2 (RNA) => PHO2 (Os05g0557700)
Compartment: cytosol
Inhibited by: IPS1 mRNA:miR-399
OsPHO2, an ubiquitin-conjugating enzyme, plays key role in ubiquitin-mediated protein degradation pathway. OsPHO2 functions as a negative regulator that can repress its target gene expression by protein degradation. It regulates Pi translocation and remobilization by regulating the expression of Pht1 transporters. OsPHO2 is an important component of phosphate signaling pathway and negatively regulated by OsmiR399. Mutation of OsPHO2 causes over-accumulation of Pi in blades and disrupts Pi remobilization between tissues and organs under Pi-sufficient conditions. OsPHO2 regulates the activity of acid phosphatases and ribonucleases through activating the expression of related genes in rice roots.

Step 4. Expression of SPX1
Reaction: SPX1 (LOC4341465) (DNA) => SPX1 (RNA)
Compartment: nucleoplasm
Activated by: PHR2
In normal condition SPX1 expression was observed in roots and leaves. Expression of SPX1 in root is induced by Pi deficient condition. Overexpression of SPX1 suppresses induction of PSI genes and itself controlled by OsPHR2. Thus, OsSPX1 act as negative feed back factor of PSI signalling pathway in rice. OsSPX1 positively regulates the response of OsSPX2, 3 and 5 to Pi starvation signaling.

Step 5. Expression of SPX2
Reaction: SPX2 (LOC4328654) (DNA) => SPX2 (RNA)
Compartment: nucleoplasm
Activated by: PHR2 | SPX1
Under high cellular Pi conditions, SPX1 and SPX2 interact with PHR2 with high binding affinity in the nucleus and prevent PHR2 from binding to the P1BS motif in the promoters of PSI genes. Thus, the transcription levels of PSI genes, including SPX1 and SPX2, are basal. However, under low cellular Pi conditions, interaction of SPX1 and SPX2 with PHR2 is weaken and the P1BS motif of PSI genes competes with SPX1 and SPX2 to interact with PHR2, allowing PHR2 to up-regulate PSI genes, including SPX1 and SPX2. In turn, the accumulation of SPX1 and SPX2 under Pi-deficient conditions allows plants to shut down the PHR2-dependent Pi starvation response rapidly after Pi repletion.

Step 6. Expression of SPX3
Reaction: SPX3 (LOC4348535) (DNA) => SPX3 (RNA)
Compartment: nucleoplasm
Activated by: SPX1
SPX3 downregulates noncoding RNA OsIPS1 and suppress the response of miR399 and PHO2 under Pi starvation. SPX3 also acts as functional repressor of PHR2.

Step 7. Expression of SPX5
Reaction: SPX5 (LOC4333078) (DNA) => SPX5 (RNA)
Compartment: nucleoplasm
Activated by: SPX1
Pi starvation accumulates SPX5 protein to restore Pi balance. SPX5 negatively regulates root to shoot translocation of Pi and act as functional repressor of PHR2.

Step 8. Expression of PT2
Reaction: PT2 (LOC4331637) (DNA) => PT2 (RNA)
Compartment: nucleoplasm
Activated by: OSMYB2 | PHR2 | Myb1 (Os01g0128000)
Inhibited by: SPX1
PT2 is low affinity Pi-transporter and requires electrochemical gradient of protons for transfer of phosphate (Pi) across plasma membrane. PT2 is involved in aquisition and translocation of Pi from root to shoot in rice plants.

Step 9. Expression of PT8
Reaction: PT8 (LOC4348741) (DNA) => PT8 (RNA)
Compartment: nucleoplasm
Activated by: Myb1 (Os01g0128000) | OSMYB2
OsPT8, a high affinity Phospahte (Pi) transporter, is involved in Pi uptake from soil, translocation of Pi from root to shoot and redistribution of Pi in young organs during leaf senescence. Knockdown of OsPT8 causes large decrease in root and shoot biomass and total Pi uptake during low Pi conditions. Overexpression of OsPT8 causesin high Pi in root and shoot leading to Pi toxicity under high Pi supply. OsPT8 is regulated by Osmyb1 transcription factor under Pi starvation condition.

Step 10. Vesicular trafficking of PT2
Reaction: PT2 (PTH1-2) [endoplasmic reticulum lumen] => PT2 (PTH1-2) [plasma membrane]
Activated by: PHF1 (Os07g0187700) [endoplasmic reticulum membrane]

Step 11. Vesicular trafficking of PT8
Reaction: PT8 (PHT1-8) [endoplasmic reticulum lumen] => PT8 (PHT1-8) [plasma membrane]
Activated by: PHF1 (Os07g0187700) [endoplasmic reticulum membrane]

Genes (sub-pathways included) (32): IPS1, LOC4328654, LOC4331637, LOC4333078, LOC4341465, LOC4348535, LOC4348741, MYB2, Os01g0128000, Os05g0557700, Os07g0187700, PHO2, PHR2, PHT1-8, PT2, PT8, PTH1-2, SPX1, SPX2, SPX3, SPX5, miR399a, miR399b, miR399c, miR399d, miR399e, miR399f, miR399g, miR399h, miR399i, miR399j, miR399k